A KEGG ortholog group

Pathways
  Salivary secretion (map04970)
  Mineral absorption (map04978)

Diseases
  Neonatal hyperparathyroidism (H02030)

Functional classification
  KEGG Orthology (KO) > Brite Hierarchies > Protein families: signaling and cellular processes > Ion channels
  Ion channels > Voltage-gated cation channels > Transient receptor potential channel (TRP)

Name of this ortholog: transient receptor potential cation channel subfamily V member 6
KEGG ortholog K04975
Symbol: TRPV6

Genes in model organisms
  Homo sapiens (human): TRPV6
  Mus musculus (house mouse): Trpv6
  Drosophila melanogaster (fruit fly): X:6813978..>6818156 iav
  Caenorhabditis elegans (nematode): osm-9
  Rattus norvegicus (rat): Trpv6
  Danio rerio (zebrafish): trpv6

Cross-references
  GO: 0005262
  TC: 1.A.4.2.6 1.A.4.2.7 1.A.4.2.11 1.A.4.2.12

References
  Peng JB et al. Human calcium transport protein CaT1. Biochem Biophys Res Commun 278:326-32 (2000) doi:10.1006/bbrc.2000.3716
